A lipid-related gene of Caenorhabditis elegans (LIPID MAPS Proteome Database).

GO function: epoxide hydrolase activity (IDA)
GO process: cellular lipid metabolic process (IDA)
Domains: Alpha/Beta hydrolase fold; Alpha/beta hydrolase fold-1; Epoxide hydrolase-like

Name of this entry: ceeh-1, Protein CEEH-1 (Caenorhabditis elegans).